Pathway: biotin biosynthesis
Organism: Flavobacterium psychrophilum (strain ATCC 49511 / DSM 21280 / CIP 103535 / JIP02/86)

Class: Cofactor biosynthesis

Sub-pathway: biotin from 7,8-diaminononanoate
Step 2 of 2: Biotin synthase, gene bioB (FP0234), UniProt A6GW77, EC 2.8.1.6
  (4R,5S)-dethiobiotin + (sulfur carrier)-SH + 2 reduced [2Fe-2S]-[ferredoxin] + 2 S-adenosyl-L-methionine = (sulfur carrier)-H + biotin + 2 5'-deoxyadenosine + 2 L-methionine + 2 oxidized [2Fe-2S]-[ferredoxin] [RHEA:22060]
  Cofactors: [4Fe-4S] cluster, [2Fe-2S] cluster
  Evidence for the pathway: by sequence model
